shugoshin
Signalling relations curated in SPIKE. Organism: Homo sapiens.

Family with members: SGO1, SGO2
Upstream: BUB1 activates (+) shugoshin [Tang 2004, PMID 15604152]
Downstream: shugoshin activates (+) Cohesin, acting on SMC1B [McGuinness 2005, PMID 15737064]